Syf2 (MGI:MGI:1915842)
GO-CAM causal activity model. Organism: Mus musculus.

Annotated activities:
- Syf2 acts causally upstream of or within gastrulation [PMID 22448250]
- Syf2 acts causally upstream of or within embryonic organ development [PMID 22448250]
- Syf2 acts causally upstream of or within in utero embryonic development [PMID 22448250]
- Syf2 acts causally upstream of or within mitotic G2 DNA damage checkpoint signaling [PMID 22448250]
Other statements:
- Syf2 (located in nucleus) [PMID 12437976]